Ortholog: spore germination protein BB
KEGG ortholog K06292
Symbol: gerBB

Genes in model organisms
Bacillus subtilis subsp. subtilis 168: gerBB
